Pathway: Calvin cycle
Organism: Rhodopseudomonas palustris (strain TIE-1)

Class: Carbohydrate biosynthesis

Member: Fructose-1,6-bisphosphatase class 1, gene fbp (Rpal_5126), UniProt B3QB72, EC 3.1.3.11
  beta-D-fructose 1,6-bisphosphate + H2O = beta-D-fructose 6-phosphate + phosphate [RHEA:11064]
  Cofactors: Mg(2+)
  Location: Cytoplasm
  Evidence for the pathway: by sequence model
